Participants:
- L-lysyl-/S-(2E,6E,10E)-geranylgeranyl-L-cysteinyl-[protein]: GENERIC:17936; reactive part L-lysine residue (CHEBI:29969); reactive part S-geranylgeranyl-L-cysteine residue (CHEBI:86021)
- decanoyl-CoA [decanoyl-CoA(4−)]: CHEBI:61430; formula C31H50N7O17P3S, charge -4; SMILES CCCCCCCCCC(=O)SCCNC(=O)CCNC(=O)[C@H](O)C(C)(C)COP(=O)([O-])OP(=O)([O-])OC[C@H]1O[C@@H](n2cnc3c(N)ncnc32)[C@H](O)[C@@H]1OP(=O)([O-])[O-]
- N(6)-decanoyl-L-lysyl-/S-(2E,6E,10E)-geranylgeranyl-L-cysteinyl-[protein]: GENERIC:17955; reactive part S-geranylgeranyl-L-cysteine residue (CHEBI:86021); reactive part N(6)-decanoyl-L-lysine residue (CHEBI:143222)
- CoA [coenzyme A(4−)]: CHEBI:57287; formula C21H32N7O16P3S, charge -4; SMILES CC(C)(COP(=O)([O-])OP(=O)([O-])OC[C@H]1O[C@@H](n2cnc3c(N)ncnc32)[C@H](O)[C@@H]1OP(=O)([O-])[O-])[C@@H](O)C(=O)NCCC(=O)NCCS
- H(+) [hydron]: CHEBI:15378; formula H, charge 1; SMILES [H+]
Reaction SMILES (left to right): *N[C@@H](CCCC[NH3+])C(*)=O.*N[C@@H](CSC/C=C(\C)CC/C=C(\C)CC/C=C(\C)CCC=C(C)C)C(*)=O.CCCCCCCCCC(=O)SCCNC(=O)CCNC(=O)[C@H](O)C(C)(C)COP(=O)([O-])OP(=O)([O-])OC[C@H]1O[C@@H](N2C=NC3=C(N)N=CN=C32)[C@H](O)[C@@H]1OP(=O)([O-])[O-]>>*N[C@@H](CSC/C=C(\C)CC/C=C(\C)CC/C=C(\C)CCC=C(C)C)C(*)=O.*N[C@@H](CCCCNC(=O)CCCCCCCCC)C(*)=O.CC(C)(COP(=O)([O-])OP(=O)([O-])OC[C@H]1O[C@@H](N2C=NC3=C2N=CN=C3N)[C@H](O)[C@@H]1OP(=O)([O-])[O-])[C@@H](O)C(=O)NCCC(=O)NCCS.[H+]
Status: approved, chemically balanced.

Enzymes curated in Swiss-Prot (2 proteins, 2 organisms):
- Vibrio cholerae serotype O1 (strain ATCC 39315 / El Tor Inaba N16961): rtxA, Multifunctional-autoprocessing repeats-in-toxin (Q9KS12; physiological direction left-to-right; experimental; PMID:29074776)
- Vibrio vulnificus: CRN52_02910, Multifunctional-autoprocessing repeats-in-toxin (A0A2S3R7M0; physiological direction left-to-right; by similarity)

Literature: PMID:29074776

These participants make up RHEA:59800: L-lysyl-/S-(2E,6E,10E)-geranylgeranyl-L-cysteinyl-[protein] + decanoyl-CoA = N(6)-decanoyl-L-lysyl-/S-(2E,6E,10E)-geranylgeranyl-L-cysteinyl-[protein] + CoA + H(+)
Gene Ontology function: GO:0140186 protein N-acyltransferase activity
Comment: The substrate has to be geranylgeranylated for the acylation reaction to take place.
Specific form of: an acyl-CoA + L-lysyl-[protein] = N(6)-acyl-L-lysyl-[protein] + CoA + H(+) (RHEA:53916)
